Pathway figure: Chronic inflammation activates multiple signaling cascades
Paper: Analyzing biological and molecular characteristics and genomic damage induced by exposure to asbestos. Diana Ospina, et al. Cancer Manag Res. 2019;11:4997-5012. PMC6556979, Figure 2
Possible Homo sapiens genes, matched automatically to the figure's text: MAPK13, MAPK10, MAPK3, MAPK9, AKT1, AKT2, FOS, MAPK11, FOSL2, JUN, JUNB, FOSB, MAPK14, MAPK1, CASP14, MAPK8, AKT3, CASP3, CASP4, CASP5, CASP6, CASP7, CASP8, CASP9, CASP10, EGFR, REL, RELA, CASP1, CASP2, PIK3CB, PIK3R6, PIK3R5, PIK3R4, PIK3CA, MAPK12, MTOR, NFKB1, NFKB2, FOSL1, CASP12, PIK3CG, PIK3R3, RELB, PIK3CD, JUND

Caption: Chronic inflammation activates multiple signaling cascades. The signaling pathway of the mitogen-activated protein kinase (MAPK) and the signaling pathway regulated by the epidermal growth factor receptor (EGFR) are some of the cellular signaling pathways involved in the response to asbestos inhalation.Abbreviations: PI3K, phosphatidylinositol 3-kinase; AKT, AKT serine/threonine kinase; mTOR, mechanistic target of rapamycin kinase; AP-1, activator protein-1; NFκB, nuclear transcription factor kappa-B; ROS, reactive oxygen species; RNS, reactive nitrogen species; CytC, cytochrome C; Apaf-1, apoptotic peptidase activating factor 1.
